Organism: Escherichia coli K-12 MG1655
General function: plasma membrane

## Gene Ontology
Function: plasma membrane

Protein: Uncharacterized lipoprotein GfcB (gfcB, b0986, UniProt P75884)